Reaction: leukotriene C4 [side 1] + H(+) [side 1] + ADP [side 1] + phosphate [side 1] = leukotriene C4 [side 2] + ATP [side 1] + H2O [side 1]
Mass and charge balanced. Transport between compartments.
Compounds:
- leukotriene C4 (MNXM1371560; chebi:57973), C30H45N3O9S, charge -2, SMILES CCCCC/C=C\C/C=C\C=C\C=C\[C@@H](SC[C@H](NC(=O)CC[C@H]([NH3+])C(=O)[O-])C(=O)NCC(=O)[O-])[C@@H](O)CCCC(=O)[O-]
- H(+) (MNXM1; mnx:PROTON), H, charge 1, SMILES [H+]
- ADP (MNXM40333; chebi:456216), C10H12N5O10P2, charge -3, SMILES NC1=NC=NC2=C1N=CN2[C@@H]1O[C@H](COP(=O)([O-])OP(=O)([O-])[O-])[C@@H](O)[C@H]1O
- phosphate (MNXM9; chebi:43474), HO4P, charge -2, SMILES [H]OP(=O)([O-])[O-]
- ATP (MNXM3; chebi:30616), C10H12N5O13P3, charge -4, SMILES NC1=NC=NC2=C1N=CN2[C@@H]1O[C@H](COP(=O)([O-])OP(=O)([O-])OP(=O)([O-])[O-])[C@@H](O)[C@H]1O
- H2O (WATER; mnx:WATER), H2O, charge 0, SMILES [H]O[H]

The same reaction in each source database:
- BiGG: ADP C10H12N5O10P2 [cytosol] + H+ [cytosol] + Phosphate [cytosol] + Leukotriene C4 ER [cytosol] = ATP C10H12N5O13P3 [cytosol] + H2O H2O [cytosol] + Leukotriene C4 ER [extracellular]
- VMH: Water [cytosol] + ATP [cytosol] + leukotriene C4(2-) [extracellular] => h [cytosol] + ADP [cytosol] + hydrogenphosphate [cytosol] + leukotriene C4(2-) [cytosol]

Names: Leukotriene Transport by ABCa8

Source identifiers: BiGG LEUKABCtc, VMH LEUKABCtc
MetaNetX MNXR159165
